Organism: Homo sapiens
Source: miRTarBase
Content: experimentally tested microRNA to target interactions; genes are those of the organism named

Weak evidence from HITS-CLIP, PMID 19536157 (4):
SOBP, RPS6KA1, ARL4D, NOA1

Weak evidence from HITS-CLIP, PMID 23313552 (4):
- MGLL (monoglyceride lipase)
- TFRC (transferrin receptor)
- SLC36A2 (solute carrier family 36 member 2)
- TFDP2 (transcription factor Dp-2)

Weak evidence from HITS-CLIP, PMID 23706177 (1):
- OLR1 (oxidized low density lipoprotein receptor 1)

Weak evidence from HITS-CLIP, PMID 23824327 (32):
SPTBN2, RBBP9, APOOL, ZNF621, CACNG6, TMX2, DNAJC3, KIF1C, PLEKHA2, MYO5A, HINT1, ELMOD2, GRWD1, TMPRSS11BNL, CSTF1, KLF7, YTHDC1, BHLHE22, TMEM65, VMAC, ZNF581, OTUD7B, VANGL2, C10orf67, CDC73,
CYP20A1, AKIP1, TMEM192, POLM, ALDH1A2, RAP2B, TBCA

Weak evidence from PAR-CLIP, PMID 20371350 (10):
ALG10B, CCNY, CRK, PAWR, PRELID3B, SCD, SCP2, SLC16A1, SUV39H2, TMCC1

Weak evidence from PAR-CLIP, PMID 21572407 (10):
- PPIF (peptidylprolyl isomerase F)
- ASB16 (ankyrin repeat and SOCS box containing 16)
- SYDE2 (synapse defective Rho GTPase homolog 2)
- FOXO1 (forkhead box O1)
- ZBTB18 (zinc finger and BTB domain containing 18)
- ANAPC16 (anaphase promoting complex subunit 16)
- SLBP (stem-loop histone mRNA binding protein)
- GOSR1 (golgi SNAP receptor complex member 1)
- FRAT2 (FRAT regulator of Wnt signaling pathway 2)
- DUSP3 (dual specificity phosphatase 3)

Weak evidence from PAR-CLIP, PMID 22012620 (5):
- SHC3 (SHC adaptor protein 3)
- PYGO1 (pygopus family PHD finger 1)
- ARL9 (ARF like GTPase 9)
- ZNF620 (zinc finger protein 620)
- RAB30 (RAB30, member RAS oncogene family)

Weak evidence from PAR-CLIP, PMID 22291592 (3):
- PCGF6 (polycomb group ring finger 6)
- PGBD1 (piggyBac transposable element derived 1)
- MORN3 (MORN repeat containing 3)

Weak evidence from PAR-CLIP, PMID 23446348 (6):
HSF5, PEX26, PIP4P1, SLC24A4, SLC35E3, UBE2D3

Weak evidence from PAR-CLIP, PMID 23592263 (4):
- HEYL (hes related family bHLH transcription factor with YRPW motif like)
- IMPDH1P11 (inosine monophosphate dehydrogenase 1 pseudogene 11)
- MRPS27 (mitochondrial ribosomal protein S27)
- PIN1 (peptidylprolyl cis/trans isomerase, NIMA-interacting 1)

Weak evidence from PAR-CLIP, PMID 26701625 (2):
- SPATA2 (spermatogenesis associated 2)
- SGMS1 (sphingomyelin synthase 1)

Weak evidence from PAR-CLIP, PMID 27292025 (3):
- UHMK1 (U2AF homology motif kinase 1)
- DSEL (dermatan sulfate epimerase like)
- WSB2 (WD repeat and SOCS box containing 2)

microRNA: hsa-miR-4733-5p
